# Estradiol 17-beta-dehydrogenase 1 (HSD17B1, UniProt P14061)

Organism: Homo sapiens
EC: 1.1.1.62

## Function
Favors the reduction of estrogens and androgens. Also has 20-alpha-HSD activity. Uses preferentially NADH.

## Reactions catalysed
Estradiol + NADP <=> Estrone + NADPH
Estrone + NADPH + Hydrogen Ion <=> Estradiol + NADP
16a-Hydroxyestrone + NADH + Hydrogen Ion <=> Estriol + NAD